biomineralization enabled by otol1a Drer
Organism: Danio rerio
Type: Gene Ontology causal activity model
Gene products: otol1a

Activities:
1. activity of otol1a [direct assay: PMID 36791829]
   is causally upstream of or within biomineral tissue development [direct assay: PMID 36791829]